NrdR regulon
Xanthomonas axonopodis pv. citri str. 306, RegPrecise 3

Biological process: Deoxyribonucleotide biosynthesis
Effector: Deoxyribonucleotides
Regulator family: NrdR
Regulator locus tag: XAC0744
Regulog: NrdR - Xanthomonadales
Regulator type: Transcription factor
Regulation mode: repressor
Size: 4 genes in 1 operons
Method: comparative genomics reconstruction; positions are relative to the first gene's start codon

Regulated operons:
Operon nrdA-nrdB-XAC4073-trxA
  Sites: TTCCTACATTTGGTGT at -407 (score 4.2); CCCCACTATCTTGGGG at -375 (score 5.6)
  nrdA (XAC4075): Ribonucleotide reductase of class Ia (aerobic), alpha subunit (EC 1.17.4.1)
  nrdB (XAC4074): Ribonucleotide reductase of class Ia (aerobic), beta subunit (EC 1.17.4.1)
  XAC4073: putative flavodoxin
  trxA (XAC4072): Thioredoxin
